rrad (ZFIN:ZDB-GENE-030131-5607)
Organism: Danio rerio
Type: Gene Ontology causal activity model

Annotated activities:
- rrad has calcium channel regulator activity [direct assay: PMID 24992013]